Relations of Homo sapiens LAMC1-AS1 in Comparative Toxicogenomics Database, through Pathway Commons

LAMC1-AS1 is affected by silicon dioxide [PMID 34973136]; titanium dioxide [PMID 34973136].